Pathway: XMP biosynthesis via salvage pathway
Organism: Serratia proteamaculans (strain 568)

Class: Purine metabolism

Sub-pathway: XMP from xanthine
Step 1 of 1: Xanthine-guanine phosphoribosyltransferase, gene gpt (Spro_0964), UniProt A8GAD0, EC 2.4.2.-, 2.4.2.22
  guanine + 5-phospho-alpha-D-ribose 1-diphosphate => GMP + diphosphate [RHEA:25424]
  xanthine + 5-phospho-alpha-D-ribose 1-diphosphate => XMP + diphosphate [RHEA:10800]
  hypoxanthine + 5-phospho-alpha-D-ribose 1-diphosphate => IMP + diphosphate [RHEA:17973]
  Cofactors: Mg(2+)
  Location: Cell inner membrane; Peripheral membrane protein
  Function: Purine salvage pathway enzyme that catalyzes the transfer of the ribosyl-5-phosphate group from 5-phospho-alpha-D-ribose 1-diphosphate (PRPP) to the N9 position of the 6-oxopurines guanine and xanthine to form the corresponding ribonucleotides GMP (guanosine 5'-monophosphate) and XMP (xanthosine 5'-monophosphate), with the release of PPi. To a lesser extent, also acts on hypoxanthine.
  Evidence for the pathway: by sequence model
